A biochemical reaction

Equation
CDP-4-dehydro-3,6-dideoxy-D-glucose epimer + NADH + H+ <=> CDP-ascarylose + NAD+

Compounds
  NAD+ (C00003, C21H28N7O14P2)
  NADH (C00004, C21H29N7O14P2)
  H+ (C00080, H)
  CDP-4-dehydro-3,6-dideoxy-D-glucose epimer (C17326, C15H23N3O14P2)
  CDP-ascarylose (C17327, C15H25N3O14P2)

Substrate-product pairs
  NAD+ / NADH (RC00001)
  CDP-4-dehydro-3,6-dideoxy-D-glucose epimer / CDP-ascarylose (RC00154)

Pathways
  Biosynthesis of various nucleotide sugars (map00541)
  Metabolic pathways (map01100)
  Biosynthesis of nucleotide sugars (map01250)

Modules
  CDP-Asc biosynthesis, Glc-1P => CDP-Asc (M01031)

This reaction is CDP-ascarylose:NAD+ 4-oxidoreductase.
KEGG reaction R08709

Enzymes
  (EC 1.1.1.-)

Orthologs
  CDP-3, 6-dideoxy-D-glycero-L-glycero-4-hexulose-4-reductase (ascF, K15858)

Comment
  NADPH (see R08710)
